Reaction: D-xylulose + D-glyceraldehyde 3-phosphate = glycolaldehyde + keto-D-fructose 6-phosphate
Mass and charge balanced.
Compounds:
- D-xylulose (MNXM1371292; chebi:17140), C5H10O5, charge 0, SMILES O=C(CO)[C@@H](O)[C@H](O)CO
- D-glyceraldehyde 3-phosphate (MNXM1372045; chebi:59776), C3H5O6P, charge -2, SMILES O=C[C@H](O)COP(=O)([O-])[O-]
- glycolaldehyde (MNXM734590; chebi:17071), C2H4O2, charge 0, SMILES O=CCO
- keto-D-fructose 6-phosphate (MNXM89629; chebi:57579), C6H11O9P, charge -2, SMILES O=C(CO)[C@@H](O)[C@H](O)[C@H](O)COP(=O)([O-])[O-]

The same reaction in each source database:
- SABIO-RK: D-Fructose 6-phosphate + Glycolaldehyde = D-Glyceraldehyde 3-phosphate + D-Xylulose

Names: transketolase
EC numbers: 2.2.1.1 (transketolase)
Source identifiers: SABIO-RK 10499
MetaNetX MNXR129774
